Pathway figure: Proposed mechanism of JuA-mediated AB clearance
Paper: Jujuboside A promotes Aβ clearance and ameliorates cognitive deficiency in Alzheimer's disease through activating Axl/HSP90/PPARγ pathway. Mu Zhang, et al. Theranostics. 2018;8(15):4262-4278. PMC6096387, F8
Possible Homo sapiens genes, matched automatically to the figure's text: APOE, ABCA1, CD36, ABCG1

Caption: Proposed mechanism of JuA-mediated Aβ clearance.
